iEC1364_W: Arginine and proline metabolism
Organism: Escherichia coli W
47 reactions and 43 genes.
The model file names no subsystems; reactions are grouped by the subsystem or pathway that their identifiers have in BiGG, VMH, KEGG or MetaCyc, so a group may be only a fragment of its pathway.

- N2-Acetyl-L-ornithine + H2O => Acetate + Ornithine in the cytosol. Acetylornithine deacetylase (EC 3.5.1.16, 3.5.1.14), encoded by argE. Rhea 15941, 15942; KEGG R00669; MetaNetX MNXR95377.
- Carbamoyl phosphate + Ornithine <=> L-Citrulline + H+ + Phosphate in the cytosol. Ornithine carbamoyltransferase (EC 2.1.3.3), encoded by argI or Deleted. Rhea 19514, 19516; KEGG R01398; MetaNetX MNXR102137.
- L-Aspartate + ATP + L-Citrulline => AMP + N(omega)-(L-Arginino)succinate + H+ + Diphosphate in the cytosol. Argininosuccinate synthase (EC 6.3.4.5), encoded by argG. Rhea 10933, 10935; KEGG R01954; MetaNetX MNXR138060.
- N(omega)-(L-Arginino)succinate <=> L-Arginine + Fumarate in the cytosol. Argininosuccinate lyase (EC 4.3.2.1), encoded by argH. Rhea 24021, 24020; KEGG R01086; MetaNetX MNXR138059.
- L-Arginine + H+ => Agmatine + CO2 in the cytosol. Arginine decarboxylase (EC 4.1.1.19), encoded by adiA. Rhea 17641, 17642; KEGG R00566; MetaNetX MNXR95940.
- Agmatine + H2O => Putrescine + Urea in the cytosol. Agmatinase (EC 3.5.3.11), encoded by speB. Rhea 13929, 13931; KEGG R01157; MetaNetX MNXR95554.
- 2-Oxoglutarate + Putrescine => 4-Aminobutanal + L-Glutamate in the cytosol. Putrescine Transaminase (EC 2.6.1.29, 2.6.1.82), encoded by ygjG. Rhea 23817, 23819; KEGG R01155; MetaNetX MNXR103337.
- 4-Aminobutanal + H2O + NAD+ => 4-Aminobutanoate + 2 H+ + NADH in the cytosol. Aminobutyraldehyde dehydrogenase (EC 1.2.1.19, 1.2.1.3, 1.2.1.-), encoded by ydcW. Rhea 19108, 19105; KEGG R02549; MetaNetX MNXR95191.
- 4-Aminobutanoate + 2-Oxoglutarate => L-Glutamate + Succinic semialdehyde in the cytosol. 4-aminobutyrate transaminase (EC 2.6.1.19), encoded by gabT or puuE. Rhea 23353, 23352; KEGG R01648; MetaNetX MNXR95186.
- Acetyl-CoA + L-Glutamate => N-Acetyl-L-glutamate + CoA + H+ in the cytosol. N-acetylglutamate synthase (EC 2.3.1.1), encoded by argA. Rhea 24295, 24292; KEGG R00259; MetaNetX MNXR95259.
- N-Acetyl-L-glutamate + ATP => N-Acetyl-L-glutamyl 5-phosphate + ADP in the cytosol. Acetylglutamate kinase (EC 2.7.2.8), encoded by argB. Rhea 14632, 14631; KEGG R02649; MetaNetX MNXR95256.
- N-Acetyl-L-glutamate 5-semialdehyde + NADP+ + Phosphate <=> N-Acetyl-L-glutamyl 5-phosphate + H+ + NADPH in the cytosol. N-acetyl-g-glutamyl-phosphate reductase (EC 1.2.1.38), encoded by argC. Rhea 21590, 21591; KEGG R03443; MetaNetX MNXR95530.
- N2-Acetyl-L-ornithine + 2-Oxoglutarate <=> N-Acetyl-L-glutamate 5-semialdehyde + L-Glutamate in the cytosol. Acetylornithine transaminase (EC 2.6.1.11), encoded by astC or argD. Rhea 18051, 18050; KEGG R02283; MetaNetX MNXR95388.
- N-Acetyl-L-glutamate 5-semialdehyde + H2O => Acetate + L-Glutamate 5-semialdehyde in the cytosol. N-acetylornithine deacetylase, encoded by argE. Rhea 30505, 30503; MetaNetX MNXR101860.
- L-Glutamate 5-semialdehyde => 1-Pyrroline-5-carboxylate + H2O + H+ in the cytosol. L-glutamate 5-semialdehyde dehydratase (spontaneous), spontaneous (no gene). Rhea 28237, 28234; KEGG R03314; MetaNetX MNXR99897.
- 1-Pyrroline-5-carboxylate + 2 H2O + NAD+ => L-Glutamate + H+ + NADH in the cytosol. 1-pyrroline-5-carboxylate dehydrogenase (EC 1.5.1.12, 1.2.1.88), encoded by putA. Rhea 16417, 16418; KEGG R00707; MetaNetX MNXR102301.
- ATP + L-Glutamate => ADP + L-Glutamate 5-phosphate in the cytosol. Glutamate 5-kinase (EC 2.7.2.11), encoded by proB. Rhea 14878, 14880; KEGG R00239; MetaNetX MNXR100277.
- L-Glutamate 5-phosphate + H+ + NADPH => L-Glutamate 5-semialdehyde + NADP+ + Phosphate in the cytosol. Glutamate-5-semialdehyde dehydrogenase (EC 1.2.1.41), encoded by proA. Rhea 19541, 19543; KEGG R03313; MetaNetX MNXR99896.
- 2-keto-4-methylthiobutyrate + L-Glutamate => 2-Oxoglutarate + L-Methionine in the cytosol. 2-keto-4-methylthiobutyrate transamination (EC 2.6.1.57, 2.6.1.5), no gene assigned. Rhea 25799, 25797; KEGG R07396; MetaNetX MNXR95923.
- 2-Oxoglutarate + N2-Succinyl-L-ornithine => L-Glutamate + N2-Succinyl-L-glutamate 5-semialdehyde in the cytosol. Succinylornithine transaminase (EC 2.6.1.81), encoded by astC. Rhea 16954, 16953; KEGG R04217; MetaNetX MNXR104477.
- H2O + NAD+ + N2-Succinyl-L-glutamate 5-semialdehyde => 2 H+ + NADH + N2-Succinyl-L-glutamate in the cytosol. Succinylglutamic semialdehyde dehydrogenase (EC 1.2.1.71), encoded by astD. Rhea 10813, 10812; KEGG R05049; MetaNetX MNXR104368.
- H2O + N2-Succinyl-L-glutamate => L-Glutamate + Succinate in the cytosol. Succinylglutamate desuccinylase (EC 3.5.1.96), encoded by astE. Rhea 15170, 15172; KEGG R00411; MetaNetX MNXR104362.
- 1-Pyrroline-5-carboxylate + 2 H+ + NADPH => NADP+ + L-Proline in the cytosol. Pyrroline-5-carboxylate reductase (EC 1.5.1.2), encoded by proC. Rhea 14111, 14112; KEGG R01251; MetaNetX MNXR102302.
- FAD + L-Proline => 1-Pyrroline-5-carboxylate + FADH2 + H+ in the cytosol. Proline dehydrogenase (EC 1.5.-.-, 1.5.99.8), encoded by putA. Rhea 26124, 26127; KEGG R10507; MetaNetX MNXR103187.
- H+ + NADH + Succinic semialdehyde <=> Gamma-hydroxybutyrate + NAD+ in the cytosol. Gamma-hydroxybutyrate dehydrogenase (NADH) (EC 1.1.1.61), encoded by yihU. Rhea 23948, 23950; KEGG R01644; MetaNetX MNXR100140.
- H2O + NAD+ + Succinic semialdehyde => 2 H+ + NADH + Succinate in the cytosol. Succinate-semialdehyde dehydrogenase (NAD) (EC 1.2.1.16, 1.2.1.24), encoded by sad. Rhea 13218, 13219; KEGG R00713; MetaNetX MNXR104540.
- H2O + NADP+ + Succinic semialdehyde => 2 H+ + NADPH + Succinate in the cytosol. Succinate-semialdehyde dehydrogenase (NADP) (EC 1.2.1.79, 1.2.1.16), encoded by gabD or sad. Rhea 13216, 13215; KEGG R00714; MetaNetX MNXR104541.
- S-Adenosylmethioninamine + Putrescine => 5-Methylthioadenosine + H+ + Spermidine in the cytosol. Spermidine synthase (EC 2.5.1.16), encoded by speE. Rhea 12724, 12721; KEGG R01920; MetaNetX MNXR95860.
- 5-Methylthioadenosine + H2O => 5-Methylthio-D-ribose + Adenine in the cytosol. Methylthioadenosine nucleosidase (EC 3.2.2.9, 3.2.2.16), encoded by mtn. Rhea 13620, 13619; KEGG R01401; MetaNetX MNXR101744.
- 5-Methylthio-D-ribose + ATP => 5-Methylthio-5-deoxy-D-ribose 1-phosphate + ADP + H+ in the cytosol. 5-methylthioribose kinase (EC 2.7.1.100), no gene assigned. Rhea 22315, 22312; KEGG R04143; MetaNetX MNXR101760.
- 5-Methylthio-5-deoxy-D-ribose 1-phosphate <=> 5-Methylthio-5-deoxy-D-ribulose 1-phosphate in the cytosol. 5-methylthioribose-1-phosphate isomerase (EC 5.3.1.23), no gene assigned. Rhea 19991, 19992; KEGG R04420; MetaNetX MNXR101759.
- 5-Methylthio-5-deoxy-D-ribulose 1-phosphate => 2,3-diketo-5-methylthio-1-phosphopentane + H2O in the cytosol. 5-Methylthio-5-deoxy-D-ribulose 1-phosphate dehydratase (EC 4.2.1.109), no gene assigned. Rhea 15550, 15549; KEGG R07392; MetaNetX MNXR125830.
- 2,3-diketo-5-methylthio-1-phosphopentane + 3 H2O + 2 NAD+ => 2-keto-4-methylthiobutyrate + Formate + 4 H+ + 2 NADH + Phosphate in the cytosol. 2,3-diketo-5-methylthio-1-phosphopentane degradation reaction, no gene assigned. MetaNetX MNXR138248.
- 2,3-diketo-5-methylthio-1-phosphopentane + H2O + O2 => 2-keto-4-methylthiobutyrate + Formate + 2 H+ + Phosphate in the cytosol. 2,3-diketo-5-methylthio-1-phosphopentane degradation reaction, no gene assigned. Rhea 27925, 27922; MetaNetX MNXR126322.
- ATP + Reduced glutathione + Spermidine => ADP + Glutathionylspermidine + H+ + Phosphate in the cytosol. Glutathionylspermidine synthetase (EC 6.3.1.8, 6.3.1.9), encoded by gsp. Rhea 21272, 21273; KEGG R01917; MetaNetX MNXR100438.
- Glutathionylspermidine + H2O => Reduced glutathione + Spermidine in the cytosol. Glutathionylspermidine amidase (EC 3.5.1.-, 3.5.1.78), encoded by gsp. Rhea 17175, 17173; KEGG R01918; MetaNetX MNXR100437.
- Acetyl-CoA + Spermidine => N1-Acetylspermidine + CoA + H+ in the cytosol. Spermidine acetyltransferase (EC 2.3.1.57), encoded by speG. Rhea 28153, 28151; MetaNetX MNXR104491.
- Acetyl-CoA + Spermidine => CoA + H+ + N8-Acetylspermidine in the cytosol. Spermidine acetyltransferase (N8) (EC 2.6.1.29, 2.3.1.57), encoded by speG. Rhea 28272, 28273; MetaNetX MNXR104492.
- L-Arginine + Succinyl-CoA => CoA + H+ + N2-Succinyl-L-arginine in the cytosol. Arginine succinyltransferase (EC 2.3.1.109), encoded by astA. Rhea 15185, 15187; KEGG R00832; MetaNetX MNXR96115.
- 2 H2O + 2 H+ + N2-Succinyl-L-arginine => CO2 + 2 Ammonium + N2-Succinyl-L-ornithine in the cytosol. Succinylarginine dihydrolase (EC 3.5.3.23), encoded by astB. Rhea 19534, 19535; KEGG R04189; MetaNetX MNXR104239.
- H+ + Ornithine => CO2 + Putrescine in the cytosol. Ornithine Decarboxylase (EC 4.1.1.17), encoded by speC or speF. Rhea 22964, 22967; KEGG R00670; MetaNetX MNXR102209.
- S-Adenosyl-L-methionine + H+ => S-Adenosylmethioninamine + CO2 in the cytosol. Adenosylmethionine decarboxylase (EC 4.1.1.50), encoded by speD. Rhea 15982, 15983; KEGG R00178; MetaNetX MNXR95455.
- 1,5-Diaminopentane + S-Adenosylmethioninamine => 5-Methylthioadenosine + H+ + N-3-aminopropyl-1,5-diaminopentane in the cytosol. Aminopropylcadaverine synthase (EC 2.5.1.16), encoded by speE. Rhea 33387, 33389; KEGG R08359; MetaNetX MNXR95867.
- H2O + L-Prolinylglycine => Glycine + L-Proline in the cytosol. Aminopeptidase (pro-gly), encoded by pepA or pepD or pepB or pepN. Rhea 28802, 28799; MetaNetX MNXR95829.
- L-Arginine + H+ => Agmatine + CO2 in the periplasm. Arginine decarboxylase (EC 4.1.1.19), encoded by speA. Rhea 17641, 17642; KEGG R00566; MetaNetX MNXR95940.
- 2 ATP + L-Glutamine + H2O + Bicarbonate => 2 ADP + Carbamoyl phosphate + L-Glutamate + 2 H+ + Phosphate in the cytosol. Carbamoyl-phosphate synthase (glutamine-hydrolysing) (EC 6.3.5.5), encoded by carA and carB. Rhea 18635, 18633; KEGG R00575; MetaNetX MNXR96485.
- 4 Guanidinobutanamide + H2O => 4 Guanidinobutanoate + Ammonium in the cytosol. GUANIDINOBUTANAMIDE-NH3-RXN (EC 3.5.1.4), encoded by ybeM or amiD. Rhea 34375, 34376; KEGG R03180; MetaNetX MNXR95812.

Genes: argB, argA, argE, gabT, puuE, ydcW, astC, argD, speD, speB, argC, pepA, pepD, pepB, pepN, speE, adiA, speA, argH, argG, astA, carA, carB, proA, yihU, gsp, proB, mtn, argI, Deleted, speC, speF, putA, proC, ygjG, astB, astE, astD, speG, sad, gabD, ybeM, amiD